microRNA: hsa-miR-7852-3p
Species: Homo sapiens
Database: miRTarBase
Content: experimentally tested microRNA to target interactions; genes are those of the organism named

Weak evidence from HITS-CLIP, PMID 19536157 (2):
- MCMBP (minichromosome maintenance complex binding protein)
- RAB10 (RAB10, member RAS oncogene family)

Weak evidence from HITS-CLIP, PMID 21572407 (1):
PRIMA1

Weak evidence from HITS-CLIP, PMID 23313552 (3):
- ZNF529 (zinc finger protein 529)
- MYO1B (myosin IB)
- FBXL18 (F-box and leucine rich repeat protein 18)

Weak evidence from HITS-CLIP, PMID 23824327 (4):
GORAB, IRGQ, PELP1, IGF2BP1

Weak evidence from HITS-CLIP, PMID 27418678 (2):
CCDC170, LHFPL6

Weak evidence from PAR-CLIP, HITS-CLIP, PMID 21572407 (1):
PRR23A

Weak evidence from PAR-CLIP, PMID 20371350 (5):
ACTR2, CADM1, CDKN1B, LRRC58, ZNF367

Weak evidence from PAR-CLIP, PMID 21572407 (7):
- CLTA (clathrin light chain A)
- DCUN1D1 (defective in cullin neddylation 1 domain containing 1)
- PHAF1 (phagophore assembly factor 1)
- SH3BGRL (SH3 domain binding glutamate rich protein like)
- SLC7A1 (solute carrier family 7 member 1)
- TMTC3 (transmembrane O-mannosyltransferase targeting cadherins 3)
- UBE2D2 (ubiquitin conjugating enzyme E2 D2)

Weak evidence from PAR-CLIP, PMID 22012620 (6):
- ERCC8 (ERCC excision repair 8, CSA ubiquitin ligase complex subunit)
- ETS1 (ETS proto-oncogene 1, transcription factor)
- IFTAP (intraflagellar transport associated protein)
- NUDT21 (nudix hydrolase 21)
- SULT1B1 (sulfotransferase family 1B member 1)
- TNRC6A (trinucleotide repeat containing adaptor 6A)

Weak evidence from PAR-CLIP, PMID 22100165 (4):
CCNT2, CNKSR3, PCDH10, RWDD1

Weak evidence from PAR-CLIP, PMID 22291592 (1):
- PLEKHA8 (pleckstrin homology domain containing A8)

Weak evidence from PAR-CLIP, PMID 23446348 (13):
FZD9, RTN4RL1, ZNF678, BEND3, CMPK1, EFHC1, RDX, SRP9, SGMS2, RTL8A, ZNF117, PAFAH1B2, MYO5A

Weak evidence from PAR-CLIP, PMID 23592263 (17):
- RNF41 (ring finger protein 41)
- ACBD3 (acyl-CoA binding domain containing 3)
- FIGN (fidgetin, microtubule severing factor)
- ANKH (ANKH inorganic pyrophosphate transport regulator)
- TMEM59 (transmembrane protein 59)
- IL6ST (interleukin 6 cytokine family signal transducer)
- BTBD3 (BTB domain containing 3)
- ZNF354B (zinc finger protein 354B)
- TWF1 (twinfilin actin binding protein 1)
- SLC35F5 (solute carrier family 35 member F5)
- ZFP36L1 (ZFP36 like 1 zinc finger CCCH-type)
- ANKRD46 (ankyrin repeat domain 46)
- KIF5B (kinesin family member 5B)
- TSEN34 (tRNA splicing endonuclease subunit 34)
- OSBP (oxysterol binding protein)
- XIAP (X-linked inhibitor of apoptosis)
- KIF5A (kinesin family member 5A)

Weak evidence from PAR-CLIP, PMID 24398324 (2):
MFSD8, ESR1

Weak evidence from PAR-CLIP, PMID 26701625 (1):
- SESN1 (sestrin 1)

Weak evidence from PAR-CLIP, PMID 27292025 (1):
PRPF38B
